NF1 (Homo sapiens): relations recorded in PhosphoSitePlus

NF1 has its phosphorylation controlled by PRKCA [PMID 26490262].